myxochromide A biosynthetic gene cluster from Myxococcus xanthus (MIBiG BGC0001426)

Organism: Myxococcus xanthus (NCBI taxon 34)
Biosynthetic class: NRPS, Type I (thioesterases mchC (Type I); release by macrolactonization); PKS, Iterative type I
Locus: KX622596.1
Annotation: completeness complete, quality questionable.

Compounds
- myxochromide A: C45H63N7O9, 845.4687 Da; SMILES CN([C@H]1[C@@H](C)OC(=O)CC[C@H](NC(=O)[C@H](NC(=O)[C@H]2CCCN2C(=O)[C@H](CC(C)C)NC(=O)[C@@H](NC1=O)C)C)C(=O)N)C(=O)/C=C/C=C/C=C/C=C/C=C/C=C/C=C/C=C/C; structure evidence: Mass spectrometry

Assembly line
Module 1 on mchA (PKS modular): ketosynthase - acyltransferase - dehydratase - enoylreductase - ketoreductase - ACP. iterative
Module 2 on mchB (NRPS type1): condensation (LCL) - adenylation selecting threonine [Sequence-based prediction] - methyltransferase
Module 3 on mchB (NRPS type1): condensation (LCL) - adenylation selecting alanine [Sequence-based prediction] - epimerase
Module 4 on mchC (NRPS type1): condensation (DCL) - adenylation selecting leucine [Sequence-based prediction]
Module 5 on mchC (NRPS type1): condensation (LCL) - adenylation selecting proline [Sequence-based prediction]
Module 6 on mchC (NRPS type1): condensation (LCL) - adenylation selecting alanine [Sequence-based prediction]
Module 7 on mchC (NRPS type1): condensation (LCL) - adenylation selecting glutamine [Sequence-based prediction]

Genes, in cluster order
- APZ78776.1: glycosyl hydrolase
- APZ78777.1: multidrug ABC transporter ATP-binding protein. predicted role: transport
- APZ78778.1: membrane protein
- APZ78779.1: uncharacterized protein
- mchA (APZ78780.1): polyketide synthase. predicted role: biosynthetic; domain order PKS_KS(Hybrid-KS) - PKS_AT - PKS_DH - PKS_ER - PKS_KR - PKS_PP
- mchB (APZ78781.1): nonribosomal peptide synthetase. predicted role: biosynthetic; domain order Condensation_LCL - AMP-binding - nMT - PCP - Condensation_LCL - AMP-binding - PCP - Epimerization - TIGR01720
- mchC (APZ78782.1): nonribosomal peptide synthetase. predicted role: biosynthetic; domain order NRPS-COM_Nterm - Condensation_DCL - AMP-binding - PCP - Condensation_LCL - AMP-binding - PCP - Condensation_LCL - AMP-binding - PCP - Condensation_LCL - AMP-binding - PCP - Thioesterase
- mchD (APZ78783.1): membrane protein
- APZ78784.1: ATP-dependent RNA helicase RhlE. predicted role: other
- APZ78785.1: elongation factor G. predicted role: biosynthetic, additional
- APZ78786.1: cyclic nucleotide-binding protein
- APZ78787.1: peptidyl-prolyl cis-trans isomerase
- APZ78788.1: metallophosphatase

References: PMID 28128551